25 reactions in ModelSEED biochemistry, ordered through shared intermediates.

1. rxn01182 | 4-Coumarate:CoA ligase (AMP-forming) | ATP + CoA + 4-Coumarate <=> PPi + AMP + 4-Coumaroyl-CoA | EC 6.2.1.12; dG'0 -2.8 +/- 0.4 kcal/mol (eQuilibrator)
2. rxn01181 | 4-Hydroxycinnamyl aldehyde:NADP+ oxidoreductase (CoA-hydroxycinnamoylating) | NADPH + H+ + 4-Coumaroyl-CoA <=> NADP + CoA + p-Coumaraldehyde | EC 1.2.1.44; dG'0 1.6 +/- 0.4 kcal/mol (eQuilibrator)
3. rxn02814 | 4-coumaryl alcohol:NADP+ oxidoreductase | NADPH + H+ + p-Coumaraldehyde <=> NADP + p-Coumaryl alcohol | EC 1.1.1.195; dG'0 -6.9 +/- 0.3 kcal/mol (eQuilibrator)
4. rxn01887 | coniferyl alcohol:NADP+ oxidoreductase | NADP + Coniferol <=> NADPH + H+ + Ferulaldehyde | EC 1.1.1.194, 1.1.1.195; dG'0 0.8 +/- 0.7 kcal/mol (openTECR)
5. rxn01570 | Coniferyl aldehyde:NADP+ oxidoreductase (CoA-feruloylating) | NADP + CoA + Ferulaldehyde <=> NADPH + H+ + Feruloyl-CoA | EC 1.2.1.44; dG'0 0.0 +/- 0.5 kcal/mol (eQuilibrator)
6. rxn03016 | trans-5-O-(4-coumaroyl)-D-quinate,NADPH:oxygen oxidoreductase (3'-hydorxylating) | NADPH + O2 + H+ + p-Coumaroyl quinic acid => H2O + NADP + Chlorogenate | EC 1.14.13.36
7. rxn01429 | Caffeoyl-CoA:quinate O-(3,4-dihydroxycinnamoyl)transferase | Quinate + Caffeoyl-CoA <=> CoA + Chlorogenate | EC 2.3.1.133, 2.3.1.99, 3.1.2.-
8. rxn05136 | p-coumaroyl-CoA:quinate hydroxycinnamoyltransferase | CoA + p-Coumaroyl quinic acid => 4-Coumaroyl-CoA + Quinate | EC 2.3.1.133
9. rxn01743 | 4-Coumaroyl-CoA:shikimate O-(hydroxycinnamoyl)transferase | 4-Coumaroyl-CoA + Shikimate <=> CoA + 4-Coumaroylshikimate | EC 2.3.1.133
10. rxn23801 | RXN-2581.c | NADPH + O2 + H+ + 4-Coumaroylshikimate => H2O + NADP + caffeoylshikimate | EC 1.14.13.36
11. rxn23803 | RXN-2621.c | CoA + caffeoylshikimate <=> Caffeoyl-CoA + Shikimate | EC 3.1.2.-
12. rxn01426 | S-Adenosyl-L-methionine:caffeoyl-CoA 3-O-methyltransferase | S-Adenosyl-L-methionine + Caffeoyl-CoA <=> S-Adenosyl-homocysteine + H+ + Feruloyl-CoA | EC 2.1.1.104
13. rxn05800 | UDP-glucose:glycogen 4-alpha-D-glucosyltransferase | UDP => UDP-glucose | EC 2.4.1.11, 2.4.1.12, 2.4.1.168, 2.4.1.183, 2.4.1.34; dG'0 -59.7 +/- 1.6 kcal/mol (dGPredictor)
14. rxn06535 | UDP-D-xylose:1,4-beta-D-xylan 4-beta-D-xylosyltransferase | UDP => UDP-xylose | EC 2.4.2.24
15. rxn17379 | UDP-glycogen synthase | UDP => UDP-GLUCOSE | EC 2.4.1.11, 2.4.1.12, 2.4.1.168, 2.4.1.34; dG'0 -60.5 +/- 1.8 kcal/mol (dGPredictor)
16. rxn25365 | RXN-9093.c | 1-4-beta-Xylan + UDP-L-ARABINOSE <=> UDP + Arabinoxylan | EC 2.4.2.-
17. rxn25366 | RXN-9094.c | UDPglucuronate + 1-4-beta-Xylan <=> UDP + Glucuronoxylans | EC 2.4.1.-
18. rxn42024 | unnamed reaction | CoA => 4-Coumaroyl-CoA + Quinate | EC 2.3.1.133
19. rxn43938 | unnamed reaction | O2 + p-Coumaroyl quinic acid + Reduced flavin <=> H2O + H+ + Chlorogenate + Flavin
20. rxn45177 | unnamed reaction | UDP-L-arabinose + 1-4-beta-Xylan <=> UDP + Arabinoxylan
21. rxn02758 | Sinapyl alcohol:NADP+ oxidoreductase | NADPH + H+ + Sinapaldehyde <=> NADP + Sinapyl alcohol | EC 1.1.1.195; dG'0 -6.9 +/- 0.3 kcal/mol (eQuilibrator)
22. rxn04426 | R06572 | NADPH + O2 + H+ + Ferulaldehyde => H2O + NADP + 5-Hydroxyconiferaldehyde | EC 1.14.13.-
23. rxn04430 | S-adenosyl-L-methionine:3,4-dihydroxy-trans-cinnamate 3-O-methyltransferase | S-Adenosyl-L-methionine + 5-Hydroxyconiferaldehyde <=> S-Adenosyl-homocysteine + H+ + Sinapaldehyde | EC 2.1.1.68
24. rxn44848 | unnamed reaction | O2 + 4-Coumaroylshikimate + Reduced flavin <=> H2O + H+ + Flavin + caffeoylshikimate
25. rxn45793 | unnamed reaction | O2 + Ferulaldehyde + Reduced flavin <=> H2O + H+ + 5-Hydroxyconiferaldehyde + Flavin

The MetaCyc pathway above is Secondary Cell Wall.
Classes: Cell Structure Biosynthesis
Contained in: Plant Cell Structures
Contains: 1,3-β-D-glucan biosynthesis; cellulose biosynthesis; chlorogenic acid biosynthesis I; chlorogenic acid biosynthesis II; phenylpropanoid biosynthesis; xylan biosynthesis